# NUDT2
Organism: Homo sapiens
Identifier: P50583
Protein name: Bis(5'-nucleosyl)-tetraphosphatase [asymmetrical]

Regulation collected from pathway and interaction resources:
1. E2F4 (Transcription factor E2F4) regulates transcription of NUDT2 [ENCODE-proximal, HTRIdb, PAZAR, ReMap, DoRothEA confidence B; PMID 17531812]

Intercellular roles and location: intracellular